# CSA complex

Organism: Homo sapiens
Source: CORUM
Purification: anti tag coimmunoprecipitation; cosedimentation through density gradient
Reference: PMID 12732143

Ubiquitin E3 ligases covalently attach ubiquitin to a lysine residue on a target protein. Polyubiquitination marks proteins for degradation by the proteasome. Results suggest that the distinct UV response of the DDB2 and CSA complexes is involved in diverse mechanisms of nucleotide excision repair (NER). The CSA complex does not bind to DNA, regardless of UV damage. Since the authors did not specify COPS7, we used isoform COPS7A.

Subunits (12):
- COPS2 (COP9 signalosome subunit 2): COP9 signalosome complex subunit 2
- CUL4A (cullin 4A): Cullin-4A
- COPS5 (COP9 signalosome subunit 5): COP9 signalosome complex subunit 5
- COPS7A (COP9 signalosome subunit 7A): COP9 signalosome complex subunit 7a
- RBX1 (ring-box 1): E3 ubiquitin-protein ligase RBX1
- COPS8 (COP9 signalosome subunit 8): COP9 signalosome complex subunit 8
- COPS4 (COP9 signalosome subunit 4): COP9 signalosome complex subunit 4
- COPS6 (COP9 signalosome subunit 6): COP9 signalosome complex subunit 6
- DDB1 (damage specific DNA binding protein 1): DNA damage-binding protein 1
- GPS1 (G protein pathway suppressor 1): COP9 signalosome complex subunit 1
- COPS3 (COP9 signalosome subunit 3): COP9 signalosome complex subunit 3
- ERCC8 (ERCC excision repair 8, CSA ubiquitin ligase complex subunit): DNA excision repair protein ERCC-8

Synonyms: Ubiquitin E3 ligase
Functions: protein binding; nucleus; DNA repair; ubiquitin-dependent protein catabolic process; DNA damage response; protein ubiquitination
